Hydrogen sulfide biosynthesis in Brucella ovis (strain ATCC 25840 / 63/290 / NCTC 10512)

Class: Sulfur metabolism

Sub-pathway: sulfite from sulfate
Step 1 of 3: Sulfate adenylyltransferase subunit 2, gene cysD (BOV_0185), UniProt A5VNC5, EC 2.7.7.4
  sulfate + ATP + H(+) = adenosine 5'-phosphosulfate + diphosphate [RHEA:18133]
  Function: With CysN forms the ATP sulfurylase (ATPS) that catalyzes the adenylation of sulfate producing adenosine 5'-phosphosulfate (APS) and diphosphate, the first enzymatic step in sulfur assimilation pathway. APS synthesis involves the formation of a high-energy phosphoric-sulfuric acid anhydride bond driven by GTP hydrolysis by CysN coupled to ATP hydrolysis by CysD.
  Evidence for the pathway: by sequence model
